Pathway: N(7)-methylguanine-tRNA biosynthesis
Organism: Burkholderia pseudomallei (strain 1710b)

Class: tRNA modification

Member: tRNA (guanine-N(7)-)-methyltransferase, gene trmB (BURPS1710b_3119), UniProt Q3JPL2, EC 2.1.1.33
  guanosine(46) in tRNA + S-adenosyl-L-methionine = N(7)-methylguanosine(46) in tRNA + S-adenosyl-L-homocysteine [RHEA:42708]
  Evidence for the pathway: by sequence model
